Organism: Homo sapiens

Complexes listed under this subunit:
1. PSMC2, [this subunit], PSMD2, PSMD1, NUB1 [PDB; PDB:8usd]
2. PSMD10, PSMC3, PSMC2, PSMC4, [this subunit], PSMC5, PSMC6, PSMD2 [PDB; PDB:5vhn, PDB:5vhm, PDB:5vhr, PDB:5vhp, PDB:5vho, PDB:5vhj, PDB:5vhq]
3. PSMD11, PSMD12, PSMD14, PSMD3, PSMC3, PSMC2, PSMC4, PSMD8, PSMD7, PSMD4, SEM1, [this subunit], PSMC5, PSMC6, PSMD6, PSMD1, PSMD13 [PDB; PDB:5vgz]
4. PSMD11, PSMD12, PSMD14, PSMD3, PSMC3, PSMC2, PSMC4, PSMD8, PSMD7, PSMD4, SEM1, [this subunit], PSMC5, PSMC6, PSMD2, PSMD6, PSMD1, PSMD13 [PDB; PDB:5vhs]
5. PSMD11, PSMD12, PSMD14, PSMD3, PSMD10, PSMC3, PSMC2, PSMC4, PSMD8, PSMD7, PSMD4, SEM1, [this subunit], PSMC5, PSMC6, PSMD2, PSMD6, PSMD1, PSMD13 [PDB; PDB:5vhf, PDB:5vhh, PDB:5vhi]
6. PA700 complex: PSMD11, PSMD12, PSMD9, PSMD14, PSMD3, PSMD10, PSMC3, PSMC2, PSMC4, PSMD8, PSMD7, PSMD4, [this subunit], PSMC5, PSMC6, PSMD2, PSMD6, PSMD5, PSMD1, PSMD13 [CORUM, Compleat; PMID 9148964]
7. PSMD11, PSMD12, PSMD14, PSMA7, PSMD3, PSMC3, PSMA1, PSMA2, PSMA3, PSMA4, PSMA5, PSMC2, PSMC4, PSMD8, PSMD7, PSMD4, SEM1, PSMA6, [this subunit], PSMC5, PSMC6, PSMD2, PSMD6, PSMD1, PSMD13 [PDB; PDB:8jri]
8. PSMA7 x2, PSMC3, PSMB1 x2, PSMA1 x2, PSMA2 x2, PSMA3 x2, PSMA4 x2, PSMA5 x2, PSMB4 x2, PSMB6 x2, PSMB5 x2, PSMC2, PSMC4, PSMB3 x2, PSMB2 x2, PSMA6 x2, [this subunit], PSMC5, PSMC6, PSMB7 x2 [PDB; PDB:5l4g]
9. PSMD11, PSMD12, PSMD14, PSMA7, PSMD3, TXNL1, PSMC3, PSMA1, PSMA2, PSMA3, PSMA4, PSMA5, PSMC2, PSMC4, PSMD8, PSMD7, PSMD4, SEM1, PSMA6, [this subunit], PSMC5, PSMC6, PSMD6, PSMB7, PSMD1, PSMD13 [PDB; PDB:9e8k]
10. 26S proteasome: PSMA7, PSMC3, PSMB1, PSMA1, PSMA2, PSMA3, PSMA4, PSMA5, PSMB4, PSMB6, PSMB5, PSMC2, PSMC4, PSMB3, PSMB2, PSMD4, PSMA6, [this subunit], PSMC5, PSMC6, PSMB7, PSMD13 [CORUM, Compleat; PMID 11812135]
11. PSMD11, PSMD12, PSMD14, PSMA7, PSMD3, PSMC3, PSMA1, PSMA2, PSMA3, PSMA4, PSMA5, PSMC2, PSMC4, PSMD8, PSMD7, PSMD4, SEM1, PSMA6, [this subunit], PSMC5, PSMC6, PSMD2, PSMD6, PSMB7, PSMD1, PSMD13, NUB1 [PDB; PDB:8usc]
12. H3BM14, PSMD11, PSMD12, PSMD14, PSMA7, PSMD3, PSMC3, PSMA1, PSMA2, PSMA3, PSMA4, PSMA5, PSMC2, PSMC4, PSMD8, PSMD7, PSMD4, SEM1, PSMA6, [this subunit], PSMC5, PSMC6, PSMD2, PSMD6, PSMB7, PSMD1, PSMD13 [PDB; PDB:8usb]
13. PSMD11, PSMD12, PSMD14, PSMA7, PSMD3, TXNL1, PSMC3, PSMA1, PSMA2, PSMA3, PSMA4, PSMA5, PSMC2, PSMC4, PSMD8, PSMD7, PSMD4, SEM1, PSMA6, [this subunit], PSMC5, PSMC6, PSMD2, PSMD6, PSMB7, PSMD1, PSMD13, NUB1 [PDB; PDB:9e8n]
14. PSMD11, PSMD12, PSMD14, PSMA7, PSMD3, TXNL1, PSMC3, PSMA1, PSMA2, PSMA3, PSMA4, PSMA5, PSMC2, PSMC4, PSMD8, PSMD7, PSMD4, SEM1, PSMA6, [this subunit], PSMC5, PSMC6, PSMD2, PSMD6, PSMD1, PSMD13, NUB1 [PDB; PDB:9e8h, PDB:9e8j, PDB:9e8l, PDB:9e8i]
15. 19/22S regulator: PSMD11, PSMD12, PSMD14, PSMD3, PSMD10, PSMC3, PSMC2, PSMC4, PSMD8, PSMD7, USP14, PSMD4, SEM1, COPS2, [this subunit], PSMC5, PSMC6, PSMD2, PSMD6, ADRM1, ATAD3B, ECPAS, ANKRD23, PSMD1, ANKRD2, ATAD3A, PSMD13 [Compleat; PMID 15117943]
16. DSS1: PSMD11, PSMD12, PSMD14, PSMD3, PSMD10, PSMC3, POLR2B, PSMC2, PSMD8, BRCA2, PSMD7, PSMD4, SEM1, [this subunit], PSMC5, PSMC6, PSMD2, PCID2, INTS11, INTS5, INTS8, INTS4, LENG8, PSMD1, INTS2, INTS9, INTS7, INTS10, PSMD13 [Compleat; PMID 16239144]
17. 19S proteasome regulatory complex: PSMD11, PSMD12, PSMD14, PSMD3 x2, PSMC3, PSMC2, PSMC4, PSMD8, PSMD7, PSMD4, SEM1, [this subunit], PSMC5, PSMC6, PSMD2, PSMD6, ADRM1, PSMD1, PSMD13 [ComplexPortal; PMID 35625547, 37228199, 33729481, 14755292, 37508510]
18. PSMD11, PSMD12, PSMD14, PSMA7, PSMD3, TXNL1, PSMC3, PSMB1, PSMA1, PSMA2, PSMA3, PSMA4, PSMA5, PSMB4, PSMB6, PSMB5, PSMC2, PSMC4, PSMD8, PSMB3, PSMB2, PSMD7, PSMD4, SEM1, PSMA6, [this subunit], PSMC5, PSMC6, PSMD2, PSMD6, PSMB7, PSMD1, PSMD13, NUB1 [PDB; PDB:9e8g]
19. PSMD11, PSMD12, PSMD9, PSMD14, PSMA7, PSMD3, PSMC3, PSMB1, PSMA1, PSMA2, PSMA3, PSMA4, PSMA5, PSMB4, PSMB6, PSMB5, PSMC2, PSMC4, PSMD8, PSMB3, PSMB2, PSMD7, PSMD4, PSMA6, [this subunit], PSMC5, PSMC6, PSMD2, PSMD6, ADRM1, SEM1, PSMA8, PSMB7, PSMD1, PSMD13 [KEGG-MEDICUS]
20. PSMD11, PSMD12, PSMD9, PSMD14, PSMA7, PSMD3, PSMC3, PSMB1, PSMA1, PSMA2, PSMA3, PSMA4, PSMA5, PSMB4, PSMB6, PSMB5, PSMC2, PSMC4, PSMD8, PSMB3, PSMB2, PSMD7, PSMD4, SEM1, PSMA6, [this subunit], PSMC5, PSMC6, PSMD2, PSMD6, ADRM1, PSMA8, PSMB7, PSMD1, PSMD13 [KEGG-MEDICUS]
21. PSMD11, PSMD12, PSMD14, PSMA7, PSMD3, TXNL1, PSMC3, PSMB1 x2, PSMA1, PSMA2, PSMA3, PSMA4, PSMA5, PSMB4 x2, PSMB6 x2, PSMB5 x2, PSMC2, PSMC4, PSMD8, PSMB3 x2, PSMB2 x2, PSMD7, PSMD4, SEM1, PSMA6, [this subunit], PSMC5, PSMC6, PSMD2, PSMD6, PSMB7 x2, PSMD1, PSMD13 [PDB; PDB:9bw4]
22. PSMD11, PSMD12, PSMD14, PSMA7 x2, PSMD3, PSMC3, PSMB1 x2, PSMA1 x2, PSMA2 x2, PSMA3 x2, PSMA4 x2, PSMA5 x2, PSMB4 x2, PSMB6 x2, PSMB5 x2, PSMC2, PSMC4, PSMD8, PSMB3 x2, PSMB2 x2, PSMD7, PSMD4, SEM1, PSMA6 x2, [this subunit], PSMC5, PSMC6, PSMD6, PSMB7 x2, PSMD1, PSMD13 [PDB; PDB:5m32]
23. PSMD11, PSMD12, PSMD14, PSMA7, PSMD3, ZFAND5, PSMC3, PSMB1 x2, PSMA1, PSMA2, PSMA3, PSMA4, PSMA5, PSMB4 x2, PSMB6 x2, PSMB5 x2, PSMC2, PSMC4, PSMD8, PSMB3 x2, PSMB2 x2, PSMD7, PSMD4, SEM1, PSMA6, [this subunit], PSMC5, PSMC6, PSMD2, PSMD6, MIDN, PSMB7 x2, PSMD1, PSMD13 [PDB; PDB:9bui]
24. PSMD11, PSMD12, PSMD14, PSMA7, PSMD3, PSMC3, PSMB1 x2, PSMA1, PSMA2, PSMA3, PSMA4, PSMA5, PSMB4 x2, PSMB6 x2, PSMB5 x2, PSMC2, PSMC4, PSMD8, PSMB3 x2, PSMB2 x2, PSMD7, PSMD4, SEM1, PSMA6, [this subunit], PSMC5, PSMC6, PSMD2, PSMD6, MIDN, PSMB7 x2, PSMD1, PSMD13 [PDB; PDB:9bv2, PDB:9bv3, PDB:9bv1]
25. PSMD11, PSMD12, PSMD14, PSMA7 x2, PSMD3, ZFAND5, PSMC3, PSMB1 x2, PSMA1 x2, PSMA2 x2, PSMA3 x2, PSMA4 x2, PSMA5 x2, PSMB4 x2, PSMB6 x2, PSMB5 x2, PSMC2, PSMC4, PSMD8, PSMB3 x2, PSMB2 x2, PSMD7, PSMD4, SEM1, PSMA6 x2, [this subunit], PSMC5, PSMC6, PSMD2, PSMD6, PSMB7 x2, PSMD1, PSMD13 [PDB; PDB:7qxw]
26. A0A087X2I1, PSMD11, PSMD12, PSMD14, PSMA7 x2, PSMD3, PSMC3, PSMB1 x2, PSMA1 x2, PSMA2 x2, PSMA3 x2, PSMA4 x2, PSMA5 x2, PSMB4 x2, PSMB6 x2, PSMB5 x2, PSMC2, PSMC4, PSMD8, PSMB3 x2, PSMB2 x2, PSMD7, USP14, PSMD4, SEM1, PSMA6 x2, [this subunit], PSMC5, PSMD2, PSMD6, PSMB7 x2, PSMD1, PSMD13 [PDB; PDB:7w37]
27. HT_SC_Cluster8: PSMD11, PSMD12, PSMD14, GAK, PSMD3, DNAJC6, PSMD10, DNTT, POLB, UMPS, PSMC3, PSMA1, PSMC2, PSMC4, PSMB2, PSMD7, USP14, PSMD4, SEM1, COPS2, [this subunit], PSMC5, PSMC6, PSMD2, PSMD6, ADRM1, ATAD3B, ECPAS, ANKRD23, RAD50, PSMD1, ANKRD2, POLM, ATAD3A, POLL, PSMD13, TRAPPC8, NCOA3 [Compleat]
28. A0A087X2I1, PSMD11, PSMD12, PSMD14, PSMA7 x2, PSMD3, PSMC3, PSMB1 x2, PSMA1 x2, PSMA2 x2, PSMA3 x2, PSMA4 x2, PSMA5 x2, PSMB4 x2, PSMB6 x2, PSMB5 x2, PSMC2, PSMC4, PSMD8, PSMB3 x2, PSMB2 x2, PSMD7, PSMD4, SEM1, PSMA6 x2, [this subunit], PSMC5, PSMD2, PSMD6, PSMB7 x2, PSMD1, PSMD13 [PDB; PDB:9nkj, PDB:9nkf]
29. A0A087X2I1, PSMD11, PSMD12, PSMD14, PSMA7 x2, PSMD3, PSMC3, PSMB1 x2, PSMA1 x2, PSMA2 x2, PSMA3 x2, PSMA4 x2, PSMA5 x2, PSMB4 x2, PSMB6 x2, PSMB5 x2, PSMC2, PSMC4, PSMD8, PSMB3 x2, PSMB2 x2, PSMD7, PSMD4, SEM1, PSMA6 x2, [this subunit], PSMC5, PSMD2, PSMD6, MIDN, PSMB7 x2, PSMD1, PSMD13 [PDB; PDB:9nki, PDB:9nkg]
30. PSMD11, PSMD12, PSMD14, PSMA7 x2, PSMD3, PSMC3, PSMB1 x2, PSMA1 x2, PSMA2 x2, PSMA3 x2, PSMA4 x2, PSMA5 x2, PSMB4 x2, PSMB6 x2, PSMB5 x2, PSMC2, PSMC4, PSMD8, PSMB3 x2, PSMB2 x2, PSMD7, PSMD4, PSMA6 x2, [this subunit], PSMC5, PSMC6, PSMD2, PSMD6, PSMB7 x2, PSMD1, PSMD13 [PDB; PDB:5vfs, PDB:5vfp, PDB:5vfu, PDB:5vfq]
31. PA700-20S-PA28 complex: PSMD11, PSMD12, PSMD9, PSMD14, PSMA7, PSMD3, PSMD10, PSMC3, PSMB1, PSMA1, PSMA2, PSMA3, PSMA4, PSMA5, PSMB4, PSMB6, PSMB5, PSMC2, PSMC4, PSMD8, PSMB3, PSMB2, PSMD7, PSMD4, PSMA6, [this subunit], PSMC5, PSMC6, PSME1, PSMD2, PSMD6, PSMD5, PSMB7, PSMD1, PSME2, PSMD13 [CORUM, Compleat; PMID 11676531]
32. HT_DM_Cluster4: PSMB11, PSMD11, PSMD12, PSMD14, PSMA7, AGPAT2, PSMD3, PSMC3, PSMB1, PSMA1, PSMA2, PSMA3, PSMA4, PSMB8, PSMB9, PSMA5, PSMB4, PSMB6, PSMB5, PSMB10, PSMC4, PSMB3, PSMB2, PSMD7, PSMA6, [this subunit], PSMD2, RIN1, PSMD6, ADRM1, PSMG4, PSMA8, TSC1, PSMG2, PSMB7, PSMD1, AGPAT1, PSMG3, PSMD13, POMP, UCHL5 [Compleat; PMID 22036573]
33. 19S-20S-PA28-gamma hybrid proteasome complex: PSMD11, PSMD12, PSMD14, PSMA7 x2, PSMD3 x2, PSMC3, PSMB1 x2, PSMA1 x2, PSMA2 x2, PSMA3 x2, PSMA4 x2, PSMA5 x2, PSMB4 x2, PSMB6 x2, PSMB5 x2, PSMC2, PSMC4, PSMD8, PSMB3 x2, PSMB2 x2, PSMD7, PSMD4, SEM1, PSMA6 x2, PSME3 x7, [this subunit], PSMC5, PSMC6, PSMD2, PSMD6, ADRM1, PSMB7 x2, PSMD1, PSMD13 [ComplexPortal; PMID 35625547, 12032076, 14755292, 37508510]
34. 19S-20S-PA28-alphabeta hybrid proteasome complex: PSMD11, PSMD12, PSMD14, PSMA7 x2, PSMD3 x2, PSMC3, PSMB1 x2, PSMA1 x2, PSMA2 x2, PSMA3 x2, PSMA4 x2, PSMA5 x2, PSMB4 x2, PSMB6 x2, PSMB5 x2, PSMC2, PSMC4, PSMD8, PSMB3 x2, PSMB2 x2, PSMD7, PSMD4, SEM1, PSMA6 x2, [this subunit], PSMC5, PSMC6, PSME1, PSMD2, PSMD6, ADRM1, PSMB7 x2, PSMD1, PSME2, PSMD13 [ComplexPortal; PMID 35625547, 12032076, 14755292, 37508510]
35. PSMD11 x2, PSMD12 x2, PSMD14 x2, PSMA7 x2, PSMD3 x2, PSMC3 x2, PSMB1 x2, PSMA1 x2, PSMA2 x2, PSMA3 x2, PSMA4 x2, PSMA5 x2, PSMB4 x2, PSMB6 x2, PSMB5 x2, PSMC2 x2, PSMC4 x2, PSMD8 x2, PSMB3 x2, PSMB2 x2, PSMD7 x2, PSMD4 x2, SEM1 x2, PSMA6 x2, [this subunit] x2, PSMC5 x2, PSMC6 x2, PSMD2 x2, PSMD6 x2, PSMB7 x2, PSMD1 x2, PSMD13 x2 [PDB; PDB:7qyb, PDB:7qxu, PDB:6msk, PDB:9e8q, PDB:5vft, PDB:6wjn, PDB:5gjr, PDB:5t0c]
36. 26S Proteasome: PSMD11 x2, PSMD12 x2, PSMD14 x2, PSMA7 x2, PSMD3 x4, PSMC3 x2, PSMB1 x2, PSMA1 x2, PSMA2 x2, PSMA3 x2, PSMA4 x2, PSMA5 x2, PSMB4 x2, PSMB6 x2, PSMB5 x2, PSMC2 x2, PSMC4 x2, PSMD8 x2, PSMB3 x2, PSMB2 x2, PSMD7 x2, PSMD4 x2, SEM1 x2, PSMA6 x2, [this subunit] x2, PSMC5 x2, PSMC6 x2, PSMD2 x2, PSMD6 x2, ADRM1 x2, PSMB7 x2, PSMD1 x2, PSMD13 x2 [ComplexPortal, SIGNOR; PMID 35625547, 37228199, 19489727, 33729481, 14755292, 29636472, 37508510; PDB:5VFU, PDB:5VFS, PDB:5VFQ, PDB:5VFR, PDB:5VFT, PDB:5VFP]
37. proteasome complex: PSMD11, PSMD12, PSMD14, PSMA7, PSMD3, PSMD10, HSPB1, PSMC3, PSMB1, DNAJB2, PSMA1, PSMA2, PSMA3, PSMA4, PSMB8, PSMB9, PSMA5, PSMB4, PSMB5, PSMC2, PSMB10, PSMC4, PSMD8, PSMB3, PSMB2, PSMD7, USP14, RAD23A, RAD23B, PSMD4, VCP, SEM1, PSME3, [this subunit], PSMC5, PSMC6, UBXN1, UBE3A, PSME1, SLC10A2, PSMD2, TRIP12, PSME4, PSMD6, UBE3C, ADRM1, PSMD5, ECPAS, UBR1, PSMF1, PSMB7, PSMD1, PAAF1, PSME2, UBQLN1, PSMD13, POMP, UCHL5 [Compleat; PMID 10723133, 9295362, 9551082, 15496406, 9452483, 8811196, 19214193, 16990800, 9464850, 15117943, 15362974, 8666937, 15936278]
38. Toll pathway: PRSS38, PSMB11, TLR4, NFKBIE, PSMD11, PSMD12, PSMD14, PSMA7, TLR3, FLRT2, IRAK2, PSMD3, TLR2, F12, SERPINE1, SERPINE2, ACR, PSMC3, NFKB1, PSMB1, BCL3, CMA1, PSMA1, PSMA2, PSMA3, NFKBIA, PSMB8, PSMB9, PSMA5, PSMB4, PSMB6, PSMB5, PSMC2, PSMB10, PSMC4, PSMD8, PSMB3, PSMB2, IRAK1, PSMD7, USP14, PSMD4, TMPRSS3, SEM1, PSMA6, [this subunit], PSMC5, PSMC6, SLC7A9, NFKB2, RELB, SLC7A5, RELA, REL, FLII, PSMD2, PSMD6, NFKBIB, PAMR1, TMPRSS12, TMPRSS6, PSMA8, SLC7A6, PSMB7, PSMD1, MYD88, IL1RAPL2, TLR9, TMPRSS4, SLC7A10, IRAK4, TLR7, FLRT3, FLRT1, SLC7A8, SLC7A7, PSMD13, UCHL5, IRAK3 [Compleat]

Subunit: PSMC1